INCB057643
Homo sapiens, Comparative Toxicogenomics Database, MeSH C000712522

INCB057643 results in decreased expression of mRNA:
- IGF2BP1, MYCN (PMID 37246217)
- MYC (PMID 37899423)

INCB057643 results in decreased expression of protein:
- IGF2BP1, MYCN (PMID 37246217)
- MYC (PMID 37899423)

INCB057643 results in decreased phosphorylation of protein:
- ATM, WEE1 (PMID 37899423)

INCB057643 results in increased expression of protein:
- MCL1, PMAIP1 (PMID 37899423)

Interactions in context:
- [selinexor co-treated with INCB057643] results in decreased phosphorylation of ATM protein (PMID 37899423)
- [selinexor co-treated with INCB057643] results in decreased phosphorylation of ATR protein (PMID 37899423)
- [INCB057643 co-treated with selinexor] results in increased expression of BBC3 protein (PMID 37899423)
- [selinexor co-treated with INCB057643] results in decreased phosphorylation of CHEK1 protein (PMID 37899423)
- [selinexor co-treated with INCB057643] results in decreased phosphorylation of CHEK2 protein (PMID 37899423)
- [selinexor co-treated with INCB057643] results in increased expression of H2AX protein (PMID 37899423)
- [INCB057643 co-treated with selinexor] results in increased expression of MDM2 protein (PMID 37899423)
- INCB057643 promotes the reaction [selinexor results in decreased expression of MYC mRNA] (PMID 37899423)
- INCB057643 promotes the reaction [selinexor results in decreased expression of MYC protein] (PMID 37899423)
- selinexor promotes the reaction [INCB057643 results in decreased expression of MYC mRNA] (PMID 37899423)
- selinexor promotes the reaction [INCB057643 results in decreased expression of MYC protein] (PMID 37899423)
- [INCB057643 co-treated with selinexor] results in increased expression of PMAIP1 protein (PMID 37899423)
- [INCB057643 co-treated with selinexor] results in increased expression of TP53 protein (PMID 37899423)
- [selinexor co-treated with INCB057643] results in decreased phosphorylation of WEE1 protein (PMID 37899423)

Effects on cell and tissue processes:
- INCB057643 promotes the reaction [selinexor results in increased apoptotic process], in Lymphocytes, Cell Line, Tumor (PMID 37899423)
- INCB057643 results in increased apoptotic process, in Lymphocytes, Cell Line, Tumor (PMID 37899423)
- selinexor promotes the reaction [INCB057643 results in increased apoptotic process], in Lymphocytes, Cell Line, Tumor (PMID 37899423)
- INCB057643 inhibits the reaction [selinexor results in decreased cell growth], in Lymphocytes, Cell Line, Tumor (PMID 37899423)
- INCB057643 results in decreased cell growth, in Lymphocytes, Cell Line, Tumor (PMID 37899423)
- selinexor inhibits the reaction [INCB057643 results in decreased cell growth], in Lymphocytes, Cell Line, Tumor (PMID 37899423)
- INCB057643 promotes the reaction [olaparib results in decreased cellular metabolic process], in Ovary, Cell Line, Tumor (PMID 29567272)
- INCB057643 promotes the reaction [selinexor results in decreased cellular metabolic process], in Lymphocytes, Cell Line, Tumor (PMID 37899423)
- INCB057643 results in decreased cellular metabolic process, in Lymphocytes, Cell Line, Tumor (PMID 37899423)
- INCB057643 results in decreased cellular metabolic process, in Ovary, Cell Line, Tumor (PMID 29567272)
- selinexor promotes the reaction [INCB057643 results in decreased cellular metabolic process], in Lymphocytes, Cell Line, Tumor (PMID 37899423)
